Organism: Sus scrofa
Source: PhosphoSitePlus kinase-substrate dataset
Notation: residue and position, then seven residues on each side, with modifiable residues in lower case

Substrates (1):
- NOS3 (nitric oxide synthase 3): S1179 TSRIRtQsFSLQERH (in vivo, human kinase)

Kinase: AKT1 (AKT serine/threonine kinase 1)
